glycine betaine + NADH + O2 + H(+) = trimethylamine + glyoxylate + NAD(+) + H2O
Rhea reaction RHEA:58500

Left side:
- glycine betaine: CHEBI:17750; formula C5H11NO2, charge 0; SMILES C[N+](C)(C)CC(=O)[O-]
- NADH [NADH(2−)]: CHEBI:57945; formula C21H27N7O14P2, charge -2; SMILES NC(=O)C1=CN([C@@H]2O[C@H](COP(=O)([O-])OP(=O)([O-])OC[C@H]3O[C@@H](n4cnc5c(N)ncnc54)[C@H](O)[C@@H]3O)[C@@H](O)[C@H]2O)C=CC1
- O2 [dioxygen]: CHEBI:15379; formula O2, charge 0; SMILES O=O
- H(+) [hydron]: CHEBI:15378; formula H, charge 1; SMILES [H+]
Right side:
- trimethylamine [trimethylammonium]: CHEBI:58389; formula C3H10N, charge 1; SMILES C[NH+](C)C
- glyoxylate: CHEBI:36655; formula C2HO3, charge -1; SMILES O=CC(=O)[O-]
- NAD(+) [NAD(1−)]: CHEBI:57540; formula C21H26N7O14P2, charge -1; SMILES NC(=O)c1ccc[n+]([C@@H]2O[C@H](COP(=O)([O-])OP(=O)([O-])OC[C@H]3O[C@@H](n4cnc5c(N)ncnc54)[C@H](O)[C@@H]3O)[C@@H](O)[C@H]2O)c1
- H2O [water]: CHEBI:15377; formula H2O, charge 0; SMILES O
Reaction SMILES (left to right): C[N+](C)(C)CC(=O)[O-].NC(=O)C1=CN([C@@H]2O[C@H](COP(=O)([O-])OP(=O)([O-])OC[C@H]3O[C@@H](N4C=NC5=C4N=CN=C5N)[C@H](O)[C@@H]3O)[C@@H](O)[C@H]2O)C=CC1.O=O.[H+]>>C[NH+](C)C.[H]C(=O)C(=O)[O-].NC(=O)C1=CC=C[N+]([C@@H]2O[C@H](COP(=O)([O-])OP(=O)([O-])OC[C@H]3O[C@@H](N4C=NC5=C4N=CN=C5N)[C@H](O)[C@@H]3O)[C@@H](O)[C@H]2O)=C1.[H]O[H]
Status: approved, chemically balanced.
Cross-references: EcoCyc RXN-18376; MetaCyc RXN-18376

Literature: PMID:25440057, PMID:29110324
